MNXR153746: aldose-1-epimerase

Reaction: D-galactose = beta-D-galactose
Mass and charge balanced.
EC numbers: 5.1.3.3 (aldose 1-epimerase)

The same reaction in each source database:
- ModelSEED rxn08582 (aldose-1-epimerase; GALM2pp): beta D-Galactose = Galactose
